5-cis, 7-trans-tetradecadienoyl-CoA (cpd35845) in ModelSEED biochemistry

formula C35H54N7O17P3S, charge -4, mass 969.83; SMILES CCCCCC/C=C/C=C\CCCC(=O)SCCNC(=O)CCNC(=O)[C@H](O)C(C)(C)COP(=O)([O-])OP(=O)([O-])OC[C@H]1O[C@@H](n2cnc3c(N)ncnc32)[C@H](O)[C@@H]1OP(=O)([O-])[O-]; InChIKey AMANZGDVBADZLH-QTJPLKLFSA-J

Synonyms: 5Z, 7E-tetradecadienoyl-CoA

MetaCyc CPD-15684

Formed in:
- 2 H2O + 2 NAD + 2 O2 + 2 CoA + 9-cis, 11-trans-octadecadienoyl-CoA => 2 NADH + 2 Acetyl-CoA + 2 H2O2 + 2 H+ + 5-cis, 7-trans-tetradecadienoyl-CoA (rxn41168)
Consumed in:
- O2 + 5-cis, 7-trans-tetradecadienoyl-CoA => H2O2 + 2-trans, 5-cis, 7-trans-tetradecatrienoyl-CoA (rxn45678)